# N6-Acetyl-LL-2,6-diaminoheptanedioate
KEGG compound C04390
Also called: N2-Acetyl-LL-2,6-diaminoheptanedioate; N6-Acetyl-LL-2,6-diaminopimelate; N2-Acetyl-LL-2,6-diaminopimelate; N6-Acetyl-L-2,6-diaminoheptanedioate; N6-Acetyl-L-2,6-diaminopimelate; N-Acetyl-LL-2,6-diaminoheptanedioate

Properties:
Formula: C9H16N2O5
Exact mass: 232.1059
Mol weight: 232.23

Reactions:
N6-Acetyl-LL-2,6-diaminoheptanedioate + H2O <=> Acetate + LL-2,6-Diaminoheptanedioate (R02733, EC 3.5.1.47)
N6-Acetyl-LL-2,6-diaminoheptanedioate + 2-Oxoglutarate <=> N-Acetyl-L-2-amino-6-oxopimelate + L-Glutamate (R04467, EC 2.6.1.-)

Pathways:
Lysine biosynthesis (map00300)
Metabolic pathways (map01100)
Biosynthesis of secondary metabolites (map01110)
Biosynthesis of amino acids (map01230)

Modules:
Lysine biosynthesis, acetyl-DAP pathway, aspartate => lysine (M00525)

Cross-references:
PubChem: 7030
ChEBI: 18317 49004
J-GLOBAL: J2.358.308I
